RHEA:47780: a cytidine in 25S rRNA + S-adenosyl-L-methionine = a 5-methylcytidine in 25S rRNA + S-adenosyl-L-homocysteine + H(+)

Left side:
- a cytidine in 25S rRNA: GENERIC:11911; reactive part CMP residue (CHEBI:82748)
- S-adenosyl-L-methionine [S-adenosyl-L-methionine zwitterion]: CHEBI:59789; formula C15H23N6O5S, charge 1; SMILES C[S+](CC[C@H]([NH3+])C(=O)[O-])C[C@H]1O[C@@H](n2cnc3c(N)ncnc32)[C@H](O)[C@@H]1O
Right side:
- a 5-methylcytidine in 25S rRNA: GENERIC:11912; reactive part 5-methylcytidine 5'-phosphate residue (CHEBI:74483)
- S-adenosyl-L-homocysteine [S-adenosyl-L-homocysteine zwitterion]: CHEBI:57856; formula C14H20N6O5S, charge 0; SMILES Nc1ncnc2c1ncn2[C@@H]1O[C@H](CSCC[C@H]([NH3+])C(=O)[O-])[C@@H](O)[C@H]1O
- H(+) [hydron]: CHEBI:15378; formula H, charge 1; SMILES [H+]
Reaction SMILES (left to right): *O[C@H]1[C@@H](O)[C@H](N2C=CC(N)=NC2=O)O[C@@H]1COP(*)(=O)[O-].C[S+](CC[C@H]([NH3+])C(=O)[O-])C[C@H]1O[C@@H](N2C=NC3=C2N=CN=C3N)[C@H](O)[C@@H]1O>>*O[C@H]1[C@@H](O)[C@H](N2C=C(C)C(N)=NC2=O)O[C@@H]1COP(*)(=O)[O-].NC1=NC=NC2=C1N=CN2[C@@H]1O[C@H](CSCC[C@H]([NH3+])C(=O)[O-])[C@@H](O)[C@H]1O.[H+]
Status: approved, chemically balanced.
Specific form of: a cytidine in rRNA + S-adenosyl-L-methionine = a 5-methylcytidine in rRNA + S-adenosyl-L-homocysteine + H(+) (RHEA:61484)
General form of 2 reaction(s):
- cytidine(2870) in 25S rRNA + S-adenosyl-L-methionine = 5-methylcytidine(2870) in 25S rRNA + S-adenosyl-L-homocysteine + H(+) (RHEA:43176)
- cytidine(2278) in 25S rRNA + S-adenosyl-L-methionine = 5-methylcytidine(2278) in 25S rRNA + S-adenosyl-L-homocysteine + H(+) (RHEA:43180)

Enzymes curated in Swiss-Prot (4 proteins, 2 organisms):
- Arabidopsis thaliana (Mouse-ear cress): NSUN5, 25S rRNA (cytosine-C(5))-methyltransferase NSUN5 (Q8GYE8; experimental; PMID:26268215); NOP2A, 25S rRNA (cytosine-C(5))-methyltransferase NOP2A (Q9FG73; experimental; PMID:26268215)
- Schizosaccharomyces pombe (strain 972 / ATCC 24843) (Fission yeast): rcm1, 25S rRNA (cytosine-C(5))-methyltransferase rcm1 (O14039; by similarity); nop2, 25S rRNA (cytosine-C(5))-methyltransferase nop2 (O94268; by similarity)

Literature: PMID:23913415
